LRRC9 (Homo sapiens): relations recorded in Comparative Toxicogenomics Database

LRRC9 is affected by kojic acid [PMID 16595896]; paracetamol [PMID 29067470].